NFYA (nuclear transcription factor Y, alpha)
Signalling relations curated in SPIKE. Organism: Homo sapiens.

- Member of: NF-Y (complex); NFY (complex)
- Upstream: TP53 inhibits (-) the regulation of CCNB2 by NF-Y by transcription regulation, acting on NFYA [Imbriano 2005, PMID 15831478]
- Upstream: alkylating agents activates (+) the regulation of OGG1 by NF-Y, acting on NFYA [Lee 2004, PMID 14688259]
- Upstream: GLRX activates (+) NFYA [Lukosz 2009, PMID 19737086]
- Upstream: CycA-Cdk2 activates (+) NFYA by phosphorylation [Yun 2003, PMID 12857729] [Chae 2004, PMID 15064732] [Katula 1997, PMID 9218875]
- Downstream: NFYA activates (+) PADI3 by transcription regulation [Dong 2006, PMID 16671893]
- Interacts with: HMGA1 (IP) [PMID 16189514]; SRSF1 (Y2H) [PMID 17145710]; SREBF2 (Y2H) [PMID 20936779]; KAT2B (Y2H) [PMID 17145710]; ZHX3 (IP) [PMID 16713569]; ZHX1 (IP) [PMID 16713569]; POU2F1 (IP) [PMID 16189514]; TP53 (Y2H) [PMID 17145710]; APPBP2 (IP) [PMID 16189514]; NFYB (Y2H) [PMID 17145710]; NFYC (Y2H) [PMID 17145710]; BRCA1 (IP) [PMID 16713569]